# LASP1 (LIM and SH3 protein 1)

Organism: Homo sapiens
Source: PhosphoSitePlus regulatory sites

Modified sites with a known effect (2):
- S146 phosphorylation: MEPERRDsQDGSSYR | function: molecular association, regulation; intracellular localization; protein conformation; phosphorylation | process: carcinogenesis, induced | protein binding: Zyxin (disrupted); LPP (induced); AGO2 (disrupted); CXCR4 (induced); Akt1 (induced) | note: inhibits phosphorylation at Y171 | PMID 12571245; 22665060; 32075106; 32872485
- Y171 phosphorylation: IPTSAPVyQQPQQQP | function: molecular association, regulation; intracellular localization; protein conformation; phosphorylation | process: carcinogenesis, induced; apoptosis, induced; cell motility, altered | protein binding: CXCR4 (disrupted); CRKL (induced); AGO2 (induced); Akt1 (disrupted) | note: important for cell spreading; inhibits phosphorylation at S146 | PMID 15138294; 19718473; 24913448; 32075106; 32872485

Protein type: Actin-binding; Motility/polarity/chemotaxis
UniProt: Q14847
